# Glycerol-3-phosphate dehydrogenase [NAD+], cytoplasmic (gene GPD1, UniProt Q5EA88, BMDBP00931) (part 46 of 47)

Organism: Bos taurus

## Pathways
De Novo Triacylglycerol Biosynthesis TG(i-22:0/13:0/i-17:0) (SMP0111518); De Novo Triacylglycerol Biosynthesis TG(i-22:0/13:0/i-18:0) (SMP0111519); De Novo Triacylglycerol Biosynthesis TG(i-22:0/13:0/i-24:0) (SMP0111520); De Novo Triacylglycerol Biosynthesis TG(i-22:0/14:0/14:0) (SMP0111521); De Novo Triacylglycerol Biosynthesis TG(i-22:0/14:0/15:0) (SMP0111522); De Novo Triacylglycerol Biosynthesis TG(i-22:0/14:0/16:0) (SMP0111523); De Novo Triacylglycerol Biosynthesis TG(i-22:0/14:0/17:0) (SMP0111524); De Novo Triacylglycerol Biosynthesis TG(i-22:0/14:0/18:0) (SMP0111525); De Novo Triacylglycerol Biosynthesis TG(i-22:0/14:0/a-13:0) (SMP0111526); De Novo Triacylglycerol Biosynthesis TG(i-22:0/14:0/a-15:0) (SMP0111527); De Novo Triacylglycerol Biosynthesis TG(i-22:0/14:0/a-17:0) (SMP0111528); De Novo Triacylglycerol Biosynthesis TG(i-22:0/14:0/i-12:0) (SMP0111529); De Novo Triacylglycerol Biosynthesis TG(i-22:0/14:0/i-13:0) (SMP0111530); De Novo Triacylglycerol Biosynthesis TG(i-22:0/14:0/i-14:0) (SMP0111531); De Novo Triacylglycerol Biosynthesis TG(i-22:0/14:0/i-15:0) (SMP0111532); De Novo Triacylglycerol Biosynthesis TG(i-22:0/14:0/i-16:0) (SMP0111533); De Novo Triacylglycerol Biosynthesis TG(i-22:0/14:0/i-17:0) (SMP0111534); De Novo Triacylglycerol Biosynthesis TG(i-22:0/14:0/i-18:0) (SMP0111535); De Novo Triacylglycerol Biosynthesis TG(i-22:0/14:0/i-24:0) (SMP0111536); De Novo Triacylglycerol Biosynthesis TG(i-22:0/15:0/15:0) (SMP0111537); De Novo Triacylglycerol Biosynthesis TG(i-22:0/15:0/16:0) (SMP0111538); De Novo Triacylglycerol Biosynthesis TG(i-22:0/15:0/17:0) (SMP0111539); De Novo Triacylglycerol Biosynthesis TG(i-22:0/15:0/18:0) (SMP0111540); De Novo Triacylglycerol Biosynthesis TG(i-22:0/15:0/a-13:0) (SMP0111541); De Novo Triacylglycerol Biosynthesis TG(i-22:0/15:0/a-15:0) (SMP0111542); De Novo Triacylglycerol Biosynthesis TG(i-22:0/15:0/a-17:0) (SMP0111543); De Novo Triacylglycerol Biosynthesis TG(i-22:0/15:0/i-12:0) (SMP0111544); De Novo Triacylglycerol Biosynthesis TG(i-22:0/15:0/i-13:0) (SMP0111545); De Novo Triacylglycerol Biosynthesis TG(i-22:0/15:0/i-14:0) (SMP0111546); De Novo Triacylglycerol Biosynthesis TG(i-22:0/15:0/i-15:0) (SMP0111547); De Novo Triacylglycerol Biosynthesis TG(i-22:0/15:0/i-16:0) (SMP0111548); De Novo Triacylglycerol Biosynthesis TG(i-22:0/15:0/i-17:0) (SMP0111549); De Novo Triacylglycerol Biosynthesis TG(i-22:0/15:0/i-18:0) (SMP0111550); De Novo Triacylglycerol Biosynthesis TG(i-22:0/15:0/i-24:0) (SMP0111551); De Novo Triacylglycerol Biosynthesis TG(i-22:0/16:0/16:0) (SMP0111552); De Novo Triacylglycerol Biosynthesis TG(i-22:0/16:0/17:0) (SMP0111553); De Novo Triacylglycerol Biosynthesis TG(i-22:0/16:0/18:0) (SMP0111554); De Novo Triacylglycerol Biosynthesis TG(i-22:0/16:0/a-13:0) (SMP0111555); De Novo Triacylglycerol Biosynthesis TG(i-22:0/16:0/a-15:0) (SMP0111556); De Novo Triacylglycerol Biosynthesis TG(i-22:0/16:0/a-17:0) (SMP0111557); De Novo Triacylglycerol Biosynthesis TG(i-22:0/16:0/i-12:0) (SMP0111558); De Novo Triacylglycerol Biosynthesis TG(i-22:0/16:0/i-13:0) (SMP0111559); De Novo Triacylglycerol Biosynthesis TG(i-22:0/16:0/i-14:0) (SMP0111560); De Novo Triacylglycerol Biosynthesis TG(i-22:0/16:0/i-15:0) (SMP0111561); De Novo Triacylglycerol Biosynthesis TG(i-22:0/16:0/i-16:0) (SMP0111562); De Novo Triacylglycerol Biosynthesis TG(i-22:0/16:0/i-17:0) (SMP0111563); De Novo Triacylglycerol Biosynthesis TG(i-22:0/16:0/i-18:0) (SMP0111564); De Novo Triacylglycerol Biosynthesis TG(i-22:0/16:0/i-24:0) (SMP0111565); De Novo Triacylglycerol Biosynthesis TG(i-22:0/17:0/17:0) (SMP0111566); De Novo Triacylglycerol Biosynthesis TG(i-22:0/17:0/18:0) (SMP0111567); De Novo Triacylglycerol Biosynthesis TG(i-22:0/17:0/a-13:0) (SMP0111568); De Novo Triacylglycerol Biosynthesis TG(i-22:0/17:0/a-15:0) (SMP0111569); De Novo Triacylglycerol Biosynthesis TG(i-22:0/17:0/a-17:0) (SMP0111570); De Novo Triacylglycerol Biosynthesis TG(i-22:0/17:0/i-12:0) (SMP0111571); De Novo Triacylglycerol Biosynthesis TG(i-22:0/17:0/i-13:0) (SMP0111572); De Novo Triacylglycerol Biosynthesis TG(i-22:0/17:0/i-14:0) (SMP0111573); De Novo Triacylglycerol Biosynthesis TG(i-22:0/17:0/i-15:0) (SMP0111574); De Novo Triacylglycerol Biosynthesis TG(i-22:0/17:0/i-16:0) (SMP0111575); De Novo Triacylglycerol Biosynthesis TG(i-22:0/17:0/i-17:0) (SMP0111576); De Novo Triacylglycerol Biosynthesis TG(i-22:0/17:0/i-18:0) (SMP0111577); De Novo Triacylglycerol Biosynthesis TG(i-22:0/17:0/i-24:0) (SMP0111578); De Novo Triacylglycerol Biosynthesis TG(i-22:0/18:0/18:0) (SMP0111579); De Novo Triacylglycerol Biosynthesis TG(i-22:0/18:0/a-13:0) (SMP0111580); De Novo Triacylglycerol Biosynthesis TG(i-22:0/18:0/a-15:0) (SMP0111581); De Novo Triacylglycerol Biosynthesis TG(i-22:0/18:0/a-17:0) (SMP0111582); De Novo Triacylglycerol Biosynthesis TG(i-22:0/18:0/i-12:0) (SMP0111583); De Novo Triacylglycerol Biosynthesis TG(i-22:0/18:0/i-13:0) (SMP0111584); De Novo Triacylglycerol Biosynthesis TG(i-22:0/18:0/i-14:0) (SMP0111585); De Novo Triacylglycerol Biosynthesis TG(i-22:0/18:0/i-15:0) (SMP0111586); De Novo Triacylglycerol Biosynthesis TG(i-22:0/18:0/i-16:0) (SMP0111587); De Novo Triacylglycerol Biosynthesis TG(i-22:0/18:0/i-17:0) (SMP0111588); De Novo Triacylglycerol Biosynthesis TG(i-22:0/18:0/i-18:0) (SMP0111589); De Novo Triacylglycerol Biosynthesis TG(i-22:0/18:0/i-24:0) (SMP0111590); De Novo Triacylglycerol Biosynthesis TG(i-22:0/a-13:0/a-13:0) (SMP0111591); De Novo Triacylglycerol Biosynthesis TG(i-22:0/a-13:0/a-15:0) (SMP0111592); De Novo Triacylglycerol Biosynthesis TG(i-22:0/a-13:0/a-17:0) (SMP0111593); De Novo Triacylglycerol Biosynthesis TG(i-22:0/a-13:0/i-12:0) (SMP0111594); De Novo Triacylglycerol Biosynthesis TG(i-22:0/a-13:0/i-13:0) (SMP0111595); De Novo Triacylglycerol Biosynthesis TG(i-22:0/a-13:0/i-14:0) (SMP0111596); De Novo Triacylglycerol Biosynthesis TG(i-22:0/a-13:0/i-15:0) (SMP0111597); De Novo Triacylglycerol Biosynthesis TG(i-22:0/a-13:0/i-16:0) (SMP0111598); De Novo Triacylglycerol Biosynthesis TG(i-22:0/a-13:0/i-17:0) (SMP0111599); De Novo Triacylglycerol Biosynthesis TG(i-22:0/a-13:0/i-18:0) (SMP0111600); De Novo Triacylglycerol Biosynthesis TG(i-22:0/a-13:0/i-24:0) (SMP0111601); De Novo Triacylglycerol Biosynthesis TG(i-22:0/a-15:0/a-15:0) (SMP0111602); De Novo Triacylglycerol Biosynthesis TG(i-22:0/a-15:0/a-17:0) (SMP0111603); De Novo Triacylglycerol Biosynthesis TG(i-22:0/a-15:0/i-12:0) (SMP0111604); De Novo Triacylglycerol Biosynthesis TG(i-22:0/a-15:0/i-13:0) (SMP0111605); De Novo Triacylglycerol Biosynthesis TG(i-22:0/a-15:0/i-14:0) (SMP0111606); De Novo Triacylglycerol Biosynthesis TG(i-22:0/a-15:0/i-15:0) (SMP0111607); De Novo Triacylglycerol Biosynthesis TG(i-22:0/a-15:0/i-16:0) (SMP0111608); De Novo Triacylglycerol Biosynthesis TG(i-22:0/a-15:0/i-17:0) (SMP0111609); De Novo Triacylglycerol Biosynthesis TG(i-22:0/a-15:0/i-18:0) (SMP0111610); De Novo Triacylglycerol Biosynthesis TG(i-22:0/a-15:0/i-24:0) (SMP0111611); De Novo Triacylglycerol Biosynthesis TG(i-22:0/a-17:0/a-17:0) (SMP0111612); De Novo Triacylglycerol Biosynthesis TG(i-22:0/a-17:0/i-12:0) (SMP0111613); De Novo Triacylglycerol Biosynthesis TG(i-22:0/a-17:0/i-13:0) (SMP0111614); De Novo Triacylglycerol Biosynthesis TG(i-22:0/a-17:0/i-14:0) (SMP0111615); De Novo Triacylglycerol Biosynthesis TG(i-22:0/a-17:0/i-15:0) (SMP0111616); De Novo Triacylglycerol Biosynthesis TG(i-22:0/a-17:0/i-16:0) (SMP0111617); De Novo Triacylglycerol Biosynthesis TG(i-22:0/a-17:0/i-17:0) (SMP0111618); De Novo Triacylglycerol Biosynthesis TG(i-22:0/a-17:0/i-18:0) (SMP0111619); De Novo Triacylglycerol Biosynthesis TG(i-22:0/a-17:0/i-24:0) (SMP0111620); De Novo Triacylglycerol Biosynthesis TG(i-22:0/i-12:0/i-12:0) (SMP0111621); De Novo Triacylglycerol Biosynthesis TG(i-22:0/i-12:0/i-13:0) (SMP0111622); De Novo Triacylglycerol Biosynthesis TG(i-22:0/i-12:0/i-14:0) (SMP0111623); De Novo Triacylglycerol Biosynthesis TG(i-22:0/i-12:0/i-15:0) (SMP0111624); De Novo Triacylglycerol Biosynthesis TG(i-22:0/i-12:0/i-16:0) (SMP0111625); De Novo Triacylglycerol Biosynthesis TG(i-22:0/i-12:0/i-17:0) (SMP0111626); De Novo Triacylglycerol Biosynthesis TG(i-22:0/i-12:0/i-18:0) (SMP0111627); De Novo Triacylglycerol Biosynthesis TG(i-22:0/i-12:0/i-24:0) (SMP0111628); De Novo Triacylglycerol Biosynthesis TG(i-22:0/i-13:0/i-13:0) (SMP0111629); De Novo Triacylglycerol Biosynthesis TG(i-22:0/i-13:0/i-14:0) (SMP0111630); De Novo Triacylglycerol Biosynthesis TG(i-22:0/i-13:0/i-15:0) (SMP0111631); De Novo Triacylglycerol Biosynthesis TG(i-22:0/i-13:0/i-16:0) (SMP0111632); De Novo Triacylglycerol Biosynthesis TG(i-22:0/i-13:0/i-17:0) (SMP0111633); De Novo Triacylglycerol Biosynthesis TG(i-22:0/i-13:0/i-18:0) (SMP0111634); De Novo Triacylglycerol Biosynthesis TG(i-22:0/i-13:0/i-24:0) (SMP0111635); De Novo Triacylglycerol Biosynthesis TG(i-22:0/i-14:0/i-14:0) (SMP0111636); De Novo Triacylglycerol Biosynthesis TG(i-22:0/i-14:0/i-15:0) (SMP0111637); De Novo Triacylglycerol Biosynthesis TG(i-22:0/i-14:0/i-16:0) (SMP0111638); De Novo Triacylglycerol Biosynthesis TG(i-22:0/i-14:0/i-17:0) (SMP0111639); De Novo Triacylglycerol Biosynthesis TG(i-22:0/i-14:0/i-18:0) (SMP0111640); De Novo Triacylglycerol Biosynthesis TG(i-22:0/i-14:0/i-24:0) (SMP0111641); De Novo Triacylglycerol Biosynthesis TG(i-22:0/i-15:0/i-15:0) (SMP0111642); De Novo Triacylglycerol Biosynthesis TG(i-22:0/i-15:0/i-16:0) (SMP0111643); De Novo Triacylglycerol Biosynthesis TG(i-22:0/i-15:0/i-17:0) (SMP0111644); De Novo Triacylglycerol Biosynthesis TG(i-22:0/i-15:0/i-18:0) (SMP0111645); De Novo Triacylglycerol Biosynthesis TG(i-22:0/i-15:0/i-24:0) (SMP0111646); De Novo Triacylglycerol Biosynthesis TG(i-22:0/i-16:0/i-16:0) (SMP0111647); De Novo Triacylglycerol Biosynthesis TG(i-22:0/i-16:0/i-17:0) (SMP0111648); De Novo Triacylglycerol Biosynthesis TG(i-22:0/i-16:0/i-18:0) (SMP0111649); De Novo Triacylglycerol Biosynthesis TG(i-22:0/i-16:0/i-24:0) (SMP0111650); De Novo Triacylglycerol Biosynthesis TG(i-22:0/i-17:0/i-17:0) (SMP0111651); De Novo Triacylglycerol Biosynthesis TG(i-22:0/i-17:0/i-18:0) (SMP0111652); De Novo Triacylglycerol Biosynthesis TG(i-22:0/i-17:0/i-24:0) (SMP0111653); De Novo Triacylglycerol Biosynthesis TG(i-22:0/i-18:0/i-18:0) (SMP0111654); De Novo Triacylglycerol Biosynthesis TG(i-22:0/i-18:0/i-24:0) (SMP0111655); De Novo Triacylglycerol Biosynthesis TG(i-22:0/i-22:0/12:0) (SMP0111656); De Novo Triacylglycerol Biosynthesis TG(i-22:0/i-22:0/13:0) (SMP0111657); De Novo Triacylglycerol Biosynthesis TG(i-22:0/i-22:0/14:0) (SMP0111658); De Novo Triacylglycerol Biosynthesis TG(i-22:0/i-22:0/15:0) (SMP0111659); De Novo Triacylglycerol Biosynthesis TG(i-22:0/i-22:0/16:0) (SMP0111660); De Novo Triacylglycerol Biosynthesis TG(i-22:0/i-22:0/17:0) (SMP0111661); De Novo Triacylglycerol Biosynthesis TG(i-22:0/i-22:0/18:0) (SMP0111662); De Novo Triacylglycerol Biosynthesis TG(i-22:0/i-22:0/a-13:0) (SMP0111663); De Novo Triacylglycerol Biosynthesis TG(i-22:0/i-22:0/a-15:0) (SMP0111664); De Novo Triacylglycerol Biosynthesis TG(i-22:0/i-22:0/a-17:0) (SMP0111665); De Novo Triacylglycerol Biosynthesis TG(i-22:0/i-22:0/i-12:0) (SMP0111666); De Novo Triacylglycerol Biosynthesis TG(i-22:0/i-22:0/i-13:0) (SMP0111667); De Novo Triacylglycerol Biosynthesis TG(i-22:0/i-22:0/i-14:0) (SMP0111668); De Novo Triacylglycerol Biosynthesis TG(i-22:0/i-22:0/i-15:0) (SMP0111669); De Novo Triacylglycerol Biosynthesis TG(i-22:0/i-22:0/i-16:0) (SMP0111670); De Novo Triacylglycerol Biosynthesis TG(i-22:0/i-22:0/i-17:0) (SMP0111671); De Novo Triacylglycerol Biosynthesis TG(i-22:0/i-22:0/i-18:0) (SMP0111672); De Novo Triacylglycerol Biosynthesis TG(i-22:0/i-22:0/i-22:0) (SMP0111673); De Novo Triacylglycerol Biosynthesis TG(i-22:0/i-22:0/i-24:0) (SMP0111674); De Novo Triacylglycerol Biosynthesis TG(i-22:0/i-24:0/i-24:0) (SMP0111675); De Novo Triacylglycerol Biosynthesis TG(i-24:0/12:0/12:0) (SMP0111676); De Novo Triacylglycerol Biosynthesis TG(i-24:0/12:0/13:0) (SMP0111677); De Novo Triacylglycerol Biosynthesis TG(i-24:0/12:0/14:0) (SMP0111678); De Novo Triacylglycerol Biosynthesis TG(i-24:0/12:0/15:0) (SMP0111679); De Novo Triacylglycerol Biosynthesis TG(i-24:0/12:0/16:0) (SMP0111680); De Novo Triacylglycerol Biosynthesis TG(i-24:0/12:0/17:0) (SMP0111681); De Novo Triacylglycerol Biosynthesis TG(i-24:0/12:0/18:0) (SMP0111682); De Novo Triacylglycerol Biosynthesis TG(i-24:0/12:0/a-13:0) (SMP0111683); De Novo Triacylglycerol Biosynthesis TG(i-24:0/12:0/a-15:0) (SMP0111684); De Novo Triacylglycerol Biosynthesis TG(i-24:0/12:0/a-17:0) (SMP0111685); De Novo Triacylglycerol Biosynthesis TG(i-24:0/12:0/i-12:0) (SMP0111686); De Novo Triacylglycerol Biosynthesis TG(i-24:0/12:0/i-13:0) (SMP0111687); De Novo Triacylglycerol Biosynthesis TG(i-24:0/12:0/i-14:0) (SMP0111688); De Novo Triacylglycerol Biosynthesis TG(i-24:0/12:0/i-15:0) (SMP0111689); De Novo Triacylglycerol Biosynthesis TG(i-24:0/12:0/i-16:0) (SMP0111690); De Novo Triacylglycerol Biosynthesis TG(i-24:0/12:0/i-17:0) (SMP0111691); De Novo Triacylglycerol Biosynthesis TG(i-24:0/12:0/i-18:0) (SMP0111692); De Novo Triacylglycerol Biosynthesis TG(i-24:0/13:0/13:0) (SMP0111693); De Novo Triacylglycerol Biosynthesis TG(i-24:0/13:0/14:0) (SMP0111694); De Novo Triacylglycerol Biosynthesis TG(i-24:0/13:0/15:0) (SMP0111695); De Novo Triacylglycerol Biosynthesis TG(i-24:0/13:0/16:0) (SMP0111696); De Novo Triacylglycerol Biosynthesis TG(i-24:0/13:0/17:0) (SMP0111697); De Novo Triacylglycerol Biosynthesis TG(i-24:0/13:0/18:0) (SMP0111698); De Novo Triacylglycerol Biosynthesis TG(i-24:0/13:0/a-13:0) (SMP0111699); De Novo Triacylglycerol Biosynthesis TG(i-24:0/13:0/a-15:0) (SMP0111700); De Novo Triacylglycerol Biosynthesis TG(i-24:0/13:0/a-17:0) (SMP0111701); De Novo Triacylglycerol Biosynthesis TG(i-24:0/13:0/i-12:0) (SMP0111702); De Novo Triacylglycerol Biosynthesis TG(i-24:0/13:0/i-13:0) (SMP0111703); De Novo Triacylglycerol Biosynthesis TG(i-24:0/13:0/i-14:0) (SMP0111704); De Novo Triacylglycerol Biosynthesis TG(i-24:0/13:0/i-15:0) (SMP0111705); De Novo Triacylglycerol Biosynthesis TG(i-24:0/13:0/i-16:0) (SMP0111706); De Novo Triacylglycerol Biosynthesis TG(i-24:0/13:0/i-17:0) (SMP0111707); De Novo Triacylglycerol Biosynthesis TG(i-24:0/13:0/i-18:0) (SMP0111708); De Novo Triacylglycerol Biosynthesis TG(i-24:0/14:0/14:0) (SMP0111709); De Novo Triacylglycerol Biosynthesis TG(i-24:0/14:0/15:0) (SMP0111710); De Novo Triacylglycerol Biosynthesis TG(i-24:0/14:0/16:0) (SMP0111711); De Novo Triacylglycerol Biosynthesis TG(i-24:0/14:0/17:0) (SMP0111712); De Novo Triacylglycerol Biosynthesis TG(i-24:0/14:0/18:0) (SMP0111713); De Novo Triacylglycerol Biosynthesis TG(i-24:0/14:0/a-13:0) (SMP0111714); De Novo Triacylglycerol Biosynthesis TG(i-24:0/14:0/a-15:0) (SMP0111715); De Novo Triacylglycerol Biosynthesis TG(i-24:0/14:0/a-17:0) (SMP0111716); De Novo Triacylglycerol Biosynthesis TG(i-24:0/14:0/i-12:0) (SMP0111717); De Novo Triacylglycerol Biosynthesis TG(i-24:0/14:0/i-13:0) (SMP0111718); De Novo Triacylglycerol Biosynthesis TG(i-24:0/14:0/i-14:0) (SMP0111719); De Novo Triacylglycerol Biosynthesis TG(i-24:0/14:0/i-15:0) (SMP0111720); De Novo Triacylglycerol Biosynthesis TG(i-24:0/14:0/i-16:0) (SMP0111721); De Novo Triacylglycerol Biosynthesis TG(i-24:0/14:0/i-17:0) (SMP0111722); De Novo Triacylglycerol Biosynthesis TG(i-24:0/14:0/i-18:0) (SMP0111723); De Novo Triacylglycerol Biosynthesis TG(i-24:0/15:0/15:0) (SMP0111724); De Novo Triacylglycerol Biosynthesis TG(i-24:0/15:0/16:0) (SMP0111725); De Novo Triacylglycerol Biosynthesis TG(i-24:0/15:0/17:0) (SMP0111726); De Novo Triacylglycerol Biosynthesis TG(i-24:0/15:0/18:0) (SMP0111727); De Novo Triacylglycerol Biosynthesis TG(i-24:0/15:0/a-13:0) (SMP0111728); De Novo Triacylglycerol Biosynthesis TG(i-24:0/15:0/a-15:0) (SMP0111729); De Novo Triacylglycerol Biosynthesis TG(i-24:0/15:0/a-17:0) (SMP0111730); De Novo Triacylglycerol Biosynthesis TG(i-24:0/15:0/i-12:0) (SMP0111731); De Novo Triacylglycerol Biosynthesis TG(i-24:0/15:0/i-13:0) (SMP0111732); De Novo Triacylglycerol Biosynthesis TG(i-24:0/15:0/i-14:0) (SMP0111733); De Novo Triacylglycerol Biosynthesis TG(i-24:0/15:0/i-15:0) (SMP0111734); De Novo Triacylglycerol Biosynthesis TG(i-24:0/15:0/i-16:0) (SMP0111735); De Novo Triacylglycerol Biosynthesis TG(i-24:0/15:0/i-17:0) (SMP0111736); De Novo Triacylglycerol Biosynthesis TG(i-24:0/15:0/i-18:0) (SMP0111737); De Novo Triacylglycerol Biosynthesis TG(i-24:0/16:0/16:0) (SMP0111738); De Novo Triacylglycerol Biosynthesis TG(i-24:0/16:0/17:0) (SMP0111739); De Novo Triacylglycerol Biosynthesis TG(i-24:0/16:0/18:0) (SMP0111740); De Novo Triacylglycerol Biosynthesis TG(i-24:0/16:0/a-13:0) (SMP0111741); De Novo Triacylglycerol Biosynthesis TG(i-24:0/16:0/a-15:0) (SMP0111742); De Novo Triacylglycerol Biosynthesis TG(i-24:0/16:0/a-17:0) (SMP0111743); De Novo Triacylglycerol Biosynthesis TG(i-24:0/16:0/i-12:0) (SMP0111744); De Novo Triacylglycerol Biosynthesis TG(i-24:0/16:0/i-13:0) (SMP0111745); De Novo Triacylglycerol Biosynthesis TG(i-24:0/16:0/i-14:0) (SMP0111746); De Novo Triacylglycerol Biosynthesis TG(i-24:0/16:0/i-15:0) (SMP0111747); De Novo Triacylglycerol Biosynthesis TG(i-24:0/16:0/i-16:0) (SMP0111748); De Novo Triacylglycerol Biosynthesis TG(i-24:0/16:0/i-17:0) (SMP0111749); De Novo Triacylglycerol Biosynthesis TG(i-24:0/16:0/i-18:0) (SMP0111750); De Novo Triacylglycerol Biosynthesis TG(i-24:0/17:0/17:0) (SMP0111751); De Novo Triacylglycerol Biosynthesis TG(i-24:0/17:0/18:0) (SMP0111752); De Novo Triacylglycerol Biosynthesis TG(i-24:0/17:0/a-13:0) (SMP0111753); De Novo Triacylglycerol Biosynthesis TG(i-24:0/17:0/a-15:0) (SMP0111754); De Novo Triacylglycerol Biosynthesis TG(i-24:0/17:0/a-17:0) (SMP0111755); De Novo Triacylglycerol Biosynthesis TG(i-24:0/17:0/i-12:0) (SMP0111756); De Novo Triacylglycerol Biosynthesis TG(i-24:0/17:0/i-13:0) (SMP0111757); De Novo Triacylglycerol Biosynthesis TG(i-24:0/17:0/i-14:0) (SMP0111758); De Novo Triacylglycerol Biosynthesis TG(i-24:0/17:0/i-15:0) (SMP0111759); De Novo Triacylglycerol Biosynthesis TG(i-24:0/17:0/i-16:0) (SMP0111760); De Novo Triacylglycerol Biosynthesis TG(i-24:0/17:0/i-17:0) (SMP0111761); De Novo Triacylglycerol Biosynthesis TG(i-24:0/17:0/i-18:0) (SMP0111762); De Novo Triacylglycerol Biosynthesis TG(i-24:0/18:0/18:0) (SMP0111763); De Novo Triacylglycerol Biosynthesis TG(i-24:0/18:0/a-13:0) (SMP0111764); De Novo Triacylglycerol Biosynthesis TG(i-24:0/18:0/a-15:0) (SMP0111765); De Novo Triacylglycerol Biosynthesis TG(i-24:0/18:0/a-17:0) (SMP0111766); De Novo Triacylglycerol Biosynthesis TG(i-24:0/18:0/i-12:0) (SMP0111767); De Novo Triacylglycerol Biosynthesis TG(i-24:0/18:0/i-13:0) (SMP0111768); De Novo Triacylglycerol Biosynthesis TG(i-24:0/18:0/i-14:0) (SMP0111769); De Novo Triacylglycerol Biosynthesis TG(i-24:0/18:0/i-15:0) (SMP0111770); De Novo Triacylglycerol Biosynthesis TG(i-24:0/18:0/i-16:0) (SMP0111771); De Novo Triacylglycerol Biosynthesis TG(i-24:0/18:0/i-17:0) (SMP0111772); De Novo Triacylglycerol Biosynthesis TG(i-24:0/18:0/i-18:0) (SMP0111773); De Novo Triacylglycerol Biosynthesis TG(i-24:0/a-13:0/a-13:0) (SMP0111774); De Novo Triacylglycerol Biosynthesis TG(i-24:0/a-13:0/a-15:0) (SMP0111775); De Novo Triacylglycerol Biosynthesis TG(i-24:0/a-13:0/a-17:0) (SMP0111776); De Novo Triacylglycerol Biosynthesis TG(i-24:0/a-13:0/i-12:0) (SMP0111777); De Novo Triacylglycerol Biosynthesis TG(i-24:0/a-13:0/i-13:0) (SMP0111778); De Novo Triacylglycerol Biosynthesis TG(i-24:0/a-13:0/i-14:0) (SMP0111779); De Novo Triacylglycerol Biosynthesis TG(i-24:0/a-13:0/i-15:0) (SMP0111780); De Novo Triacylglycerol Biosynthesis TG(i-24:0/a-13:0/i-16:0) (SMP0111781); De Novo Triacylglycerol Biosynthesis TG(i-24:0/a-13:0/i-17:0) (SMP0111782); De Novo Triacylglycerol Biosynthesis TG(i-24:0/a-13:0/i-18:0) (SMP0111783); De Novo Triacylglycerol Biosynthesis TG(i-24:0/a-15:0/a-15:0) (SMP0111784); De Novo Triacylglycerol Biosynthesis TG(i-24:0/a-15:0/a-17:0) (SMP0111785); De Novo Triacylglycerol Biosynthesis TG(i-24:0/a-15:0/i-12:0) (SMP0111786); De Novo Triacylglycerol Biosynthesis TG(i-24:0/a-15:0/i-13:0) (SMP0111787); De Novo Triacylglycerol Biosynthesis TG(i-24:0/a-15:0/i-14:0) (SMP0111788); De Novo Triacylglycerol Biosynthesis TG(i-24:0/a-15:0/i-15:0) (SMP0111789); De Novo Triacylglycerol Biosynthesis TG(i-24:0/a-15:0/i-16:0) (SMP0111790); De Novo Triacylglycerol Biosynthesis TG(i-24:0/a-15:0/i-17:0) (SMP0111791); De Novo Triacylglycerol Biosynthesis TG(i-24:0/a-15:0/i-18:0) (SMP0111792); De Novo Triacylglycerol Biosynthesis TG(i-24:0/a-17:0/a-17:0) (SMP0111793); De Novo Triacylglycerol Biosynthesis TG(i-24:0/a-17:0/i-12:0) (SMP0111794); De Novo Triacylglycerol Biosynthesis TG(i-24:0/a-17:0/i-13:0) (SMP0111795); De Novo Triacylglycerol Biosynthesis TG(i-24:0/a-17:0/i-14:0) (SMP0111796); De Novo Triacylglycerol Biosynthesis TG(i-24:0/a-17:0/i-15:0) (SMP0111797); De Novo Triacylglycerol Biosynthesis TG(i-24:0/a-17:0/i-16:0) (SMP0111798); De Novo Triacylglycerol Biosynthesis TG(i-24:0/a-17:0/i-17:0) (SMP0111799); De Novo Triacylglycerol Biosynthesis TG(i-24:0/a-17:0/i-18:0) (SMP0111800); De Novo Triacylglycerol Biosynthesis TG(i-24:0/i-12:0/i-12:0) (SMP0111801); De Novo Triacylglycerol Biosynthesis TG(i-24:0/i-12:0/i-13:0) (SMP0111802); De Novo Triacylglycerol Biosynthesis TG(i-24:0/i-12:0/i-14:0) (SMP0111803); De Novo Triacylglycerol Biosynthesis TG(i-24:0/i-12:0/i-15:0) (SMP0111804); De Novo Triacylglycerol Biosynthesis TG(i-24:0/i-12:0/i-16:0) (SMP0111805); De Novo Triacylglycerol Biosynthesis TG(i-24:0/i-12:0/i-17:0) (SMP0111806); De Novo Triacylglycerol Biosynthesis TG(i-24:0/i-12:0/i-18:0) (SMP0111807); De Novo Triacylglycerol Biosynthesis TG(i-24:0/i-13:0/i-13:0) (SMP0111808); De Novo Triacylglycerol Biosynthesis TG(i-24:0/i-13:0/i-14:0) (SMP0111809); De Novo Triacylglycerol Biosynthesis TG(i-24:0/i-13:0/i-15:0) (SMP0111810); De Novo Triacylglycerol Biosynthesis TG(i-24:0/i-13:0/i-16:0) (SMP0111811); De Novo Triacylglycerol Biosynthesis TG(i-24:0/i-13:0/i-17:0) (SMP0111812); De Novo Triacylglycerol Biosynthesis TG(i-24:0/i-13:0/i-18:0) (SMP0111813); De Novo Triacylglycerol Biosynthesis TG(i-24:0/i-14:0/i-14:0) (SMP0111814); De Novo Triacylglycerol Biosynthesis TG(i-24:0/i-14:0/i-15:0) (SMP0111815); De Novo Triacylglycerol Biosynthesis TG(i-24:0/i-14:0/i-16:0) (SMP0111816); De Novo Triacylglycerol Biosynthesis TG(i-24:0/i-14:0/i-17:0) (SMP0111817); De Novo Triacylglycerol Biosynthesis TG(i-24:0/i-14:0/i-18:0) (SMP0111818); De Novo Triacylglycerol Biosynthesis TG(i-24:0/i-15:0/i-15:0) (SMP0111819); De Novo Triacylglycerol Biosynthesis TG(i-24:0/i-15:0/i-16:0) (SMP0111820); De Novo Triacylglycerol Biosynthesis TG(i-24:0/i-15:0/i-17:0) (SMP0111821); De Novo Triacylglycerol Biosynthesis TG(i-24:0/i-15:0/i-18:0) (SMP0111822); De Novo Triacylglycerol Biosynthesis TG(i-24:0/i-16:0/i-16:0) (SMP0111823); De Novo Triacylglycerol Biosynthesis TG(i-24:0/i-16:0/i-17:0) (SMP0111824); De Novo Triacylglycerol Biosynthesis TG(i-24:0/i-16:0/i-18:0) (SMP0111825); De Novo Triacylglycerol Biosynthesis TG(i-24:0/i-17:0/i-17:0) (SMP0111826); De Novo Triacylglycerol Biosynthesis TG(i-24:0/i-17:0/i-18:0) (SMP0111827); De Novo Triacylglycerol Biosynthesis TG(i-24:0/i-18:0/i-18:0) (SMP0111828); De Novo Triacylglycerol Biosynthesis TG(i-24:0/i-24:0/12:0) (SMP0111829); De Novo Triacylglycerol Biosynthesis TG(i-24:0/i-24:0/13:0) (SMP0111830); De Novo Triacylglycerol Biosynthesis TG(i-24:0/i-24:0/14:0) (SMP0111831); De Novo Triacylglycerol Biosynthesis TG(i-24:0/i-24:0/15:0) (SMP0111832); De Novo Triacylglycerol Biosynthesis TG(i-24:0/i-24:0/16:0) (SMP0111833); De Novo Triacylglycerol Biosynthesis TG(i-24:0/i-24:0/17:0) (SMP0111834); De Novo Triacylglycerol Biosynthesis TG(i-24:0/i-24:0/18:0) (SMP0111835); De Novo Triacylglycerol Biosynthesis TG(i-24:0/i-24:0/a-13:0) (SMP0111836); De Novo Triacylglycerol Biosynthesis TG(i-24:0/i-24:0/a-15:0) (SMP0111837)